Pathway figure: The hormone signaling pathway and its inhibition as therapy in breast cancer
Paper: Exemestane in the Adjuvant Treatment of Breast Cancer in Postmenopausal Women. Muaiad Kittaneh, et al. Breast Cancer (Auckl). 2011;5:209-226. PMC3201097, F1

Caption: The hormone signaling pathway and its inhibition as therapy in breast cancer. A) Estrogen receptor signaling. B) Receptor signaling inhibited by the selective estrogen receptor modulator tamoxifen and C) by aromatase inhibition.Abbreviations: A, androstenedione; AF, activating function; AND-5, androstenediol-5; AND-5S, androstenediol-5 sulfate; DHEA, dehydroepiandrosterone; DHEA-S, dehydroepiandrosterone sulfate; E, estrogen; E1, estrone; E2, estradiol; ER, estrogen receptor; ERE, estrogen response element; RNA Pol II, ribonucleic acid polymerase II; T, tamoxifen. Panels A and B reprinted with permission from Johnston SR 2005. Panel C adapted with permission from Labrie F, Luu-The V, Lin SX, et al. J Mol Endocrinol 25:1–16 © Society for Endocrinology (2000).
